Fatty acid beta-oxidation in Bos taurus (Bovine)

Class: Lipid metabolism

Member: 3-ketoacyl-CoA thiolase, mitochondrial, gene ACAA2, UniProt Q3T0R7, EC 2.3.1.16, 2.3.1.9, 3.1.2.-, 3.1.2.1, 3.1.2.2
  an acyl-CoA + acetyl-CoA <=> a 3-oxoacyl-CoA + CoA [RHEA:21564]
  2 acetyl-CoA <=> acetoacetyl-CoA + CoA [RHEA:21036]
  acetyl-CoA + H2O => acetate + CoA + H(+) [RHEA:20289]
  propanoyl-CoA + H2O => propanoate + CoA + H(+) [RHEA:40103]
  butanoyl-CoA + H2O => butanoate + CoA + H(+) [RHEA:40111]
  hexanoyl-CoA + H2O => hexanoate + CoA + H(+) [RHEA:40115]
  octanoyl-CoA + H2O => octanoate + CoA + H(+) [RHEA:30143]
  decanoyl-CoA + H2O => decanoate + CoA + H(+) [RHEA:40059]
  dodecanoyl-CoA + H2O => dodecanoate + CoA + H(+) [RHEA:30135]
  tetradecanoyl-CoA + H2O => tetradecanoate + CoA + H(+) [RHEA:40119]
  hexadecanoyl-CoA + H2O => hexadecanoate + CoA + H(+) [RHEA:16645]
  Location: Mitochondrion
  Function: In the production of energy from fats, this is one of the enzymes that catalyzes the last step of the mitochondrial beta-oxidation pathway, an aerobic process breaking down fatty acids into acetyl-CoA. Using free coenzyme A/CoA, catalyzes the thiolytic cleavage of medium- to long-chain unbranched 3-oxoacyl-CoAs into acetyl-CoA and a fatty acyl-CoA shortened by two carbon atoms. Also catalyzes the condensation of two acetyl-CoA molecules into acetoacetyl-CoA and could be involved in the production of ketone bodies. Also displays hydrolase activity on various fatty acyl-CoAs (By similarity). Thereby, could be responsible for the production of acetate in a side reaction to beta-oxidation (By similarity). Abolishes BNIP3-mediated apoptosis and mitochondrial damage (By similarity).
  Evidence for the pathway: by similarity
Member: Acetyl-CoA acetyltransferase, mitochondrial, gene ACAT1, UniProt Q29RZ0, EC 2.3.1.9
  2 acetyl-CoA <=> acetoacetyl-CoA + CoA [RHEA:21036]
  propanoyl-CoA + acetyl-CoA <=> 2-methyl-3-oxobutanoyl-CoA + CoA [RHEA:30719]
  Regulation: Activated by potassium ions, but not sodium ions.
  Location: Mitochondrion
  Function: This is one of the enzymes that catalyzes the last step of the mitochondrial beta-oxidation pathway, an aerobic process breaking down fatty acids into acetyl-CoA. Using free coenzyme A/CoA, catalyzes the thiolytic cleavage of medium- to long-chain 3-oxoacyl-CoAs into acetyl-CoA and a fatty acyl-CoA shortened by two carbon atoms. The activity of the enzyme is reversible and it can also catalyze the condensation of two acetyl-CoA molecules into acetoacetyl-CoA. Thereby, it plays a major role in ketone body metabolism.
  Evidence for the pathway: by similarity
Member: Carnitine O-palmitoyltransferase 1, muscle isoform, gene CPT1B, UniProt Q58DK1, EC 2.3.1.21
  (R)-carnitine + hexadecanoyl-CoA => O-hexadecanoyl-(R)-carnitine + CoA [RHEA:12661]
  Location: Mitochondrion outer membrane; Multi-pass membrane protein
Member: Carnitine O-palmitoyltransferase 2, mitochondrial, gene CPT2, UniProt Q2KJB7, EC 2.3.1.21
  O-hexadecanoyl-(R)-carnitine + CoA => (R)-carnitine + hexadecanoyl-CoA [RHEA:12661]
  octanoyl-CoA + (R)-carnitine = O-octanoyl-(R)-carnitine + CoA [RHEA:17177]
  decanoyl-CoA + (R)-carnitine = O-decanoyl-(R)-carnitine + CoA [RHEA:44828]
  dodecanoyl-CoA + (R)-carnitine = O-dodecanoyl-R-carnitine + CoA [RHEA:40279]
  tetradecanoyl-CoA + (R)-carnitine = O-tetradecanoyl-(R)-carnitine + CoA [RHEA:44832]
  (R)-carnitine + octadecanoyl-CoA = O-octadecanoyl-(R)-carnitine + CoA [RHEA:44840]
  eicosanoyl-CoA + (R)-carnitine = O-eicosanoyl-(R)-carnitine + CoA [RHEA:44844]
  (9Z)-tetradecenoyl-CoA + (R)-carnitine = O-(9Z)-tetradecenoyl-(R)-carnitine + CoA [RHEA:44848]
  (5Z)-tetradecenoyl-CoA + (R)-carnitine = O-(5Z)-tetradecenoyl-(R)-carnitine + CoA [RHEA:44852]
  (R)-carnitine + (9Z)-octadecenoyl-CoA = O-(9Z)-octadecenoyl-(R)-carnitine + CoA [RHEA:44856]
  4,8-dimethylnonanoyl-CoA + (R)-carnitine = O-4,8-dimethylnonanoyl-(R)-carnitine + CoA [RHEA:44860]
  Location: Mitochondrion inner membrane; Peripheral membrane protein; Matrix side
  Function: Involved in the intramitochondrial synthesis of acylcarnitines from accumulated acyl-CoA metabolites. Reconverts acylcarnitines back into the respective acyl-CoA esters that can then undergo beta-oxidation, an essential step for the mitochondrial uptake of long-chain fatty acids and their subsequent beta-oxidation in the mitochondrion. Active with medium (C8-C12) and long-chain (C14-C18) acyl-CoA esters.
  Evidence for the pathway: by similarity
Member: Peroxisomal carnitine O-octanoyltransferase, gene CROT, UniProt O19094, EC 2.3.1.137
  octanoyl-CoA + (R)-carnitine = O-octanoyl-(R)-carnitine + CoA [RHEA:17177]
  4,8-dimethylnonanoyl-CoA + (R)-carnitine = O-4,8-dimethylnonanoyl-(R)-carnitine + CoA [RHEA:44860]
  Location: Peroxisome
Member: Enoyl-CoA hydratase, mitochondrial, gene ECHS1, UniProt Q58DM8, EC 4.2.1.17, 5.3.3.8
  a (2E)-enoyl-CoA + H2O => a (3S)-3-hydroxyacyl-CoA [RHEA:16105]
  a (3E)-enoyl-CoA => a 4-saturated (2E)-enoyl-CoA [RHEA:45228]
  (3E)-hexenoyl-CoA => (2E)-hexenoyl-CoA [RHEA:45736]
  (2E)-butenoyl-CoA + H2O => (3S)-3-hydroxybutanoyl-CoA [RHEA:26558]
  3-methylbut-2-enoyl-CoA + H2O => 3-hydroxyisovaleryl-CoA [RHEA:31079]
  acryloyl-CoA + H2O => 3-hydroxypropanoyl-CoA [RHEA:26518]
  (2E)-butenoyl-CoA + H2O => 3-hydroxybutanoyl-CoA [RHEA:45584]
  2-methylpropenoyl-CoA + H2O => (S)-3-hydroxyisobutanoyl-CoA [RHEA:31175]
  (2E)-hexenoyl-CoA + H2O => (3S)-hydroxyhexanoyl-CoA [RHEA:30547]
  (2E)-decenoyl-CoA + H2O => (3S)-hydroxydecanoyl-CoA [RHEA:31191]
  Location: Mitochondrion matrix
  Function: Converts unsaturated trans-2-enoyl-CoA species ((2E)-enoyl-CoA) to the corresponding 3(S)-3-hydroxyacyl-CoA species through addition of a water molecule to the double bond. Catalyzes the hydration of medium- and short-chained fatty enoyl-CoA thioesters from 4 carbons long (C4) up to C16 (By similarity). Has high substrate specificity for crotonyl-CoA ((2E)-butenoyl-CoA) and moderate specificity for acryloyl-CoA, 3-methylcrotonyl-CoA (3-methyl-(2E)-butenoyl-CoA) and methacrylyl-CoA ((2E)-2-methylpropenoyl-CoA). Can bind tiglyl-CoA (2-methylcrotonoyl-CoA), but hydrates only a small amount of this substrate (By similarity). Plays a key role in the beta-oxidation spiral of short- and medium-chain fatty acid oxidation. At a lower rate than the hydratase reaction, catalyzes the isomerase reaction of trans-3-enoyl-CoA species (such as (3E)-hexenoyl-CoA) to trans-2-enoyl-CoA species (such as (2E)-hexenoyl-CoA), which are subsequently hydrated to 3(S)-3-hydroxyacyl-CoA species (such as (3S)-hydroxyhexanoyl-CoA) (By similarity).
  Evidence for the pathway: by similarity
Member: Trifunctional enzyme subunit beta, mitochondrial, gene HADHB, UniProt O46629, EC 2.3.1.16
  a 3-oxoacyl-CoA + CoA => an acyl-CoA + acetyl-CoA [RHEA:21564]
  a long-chain 3-oxo-fatty acyl-CoA + CoA => a long-chain fatty acyl-CoA + acetyl-CoA [RHEA:78899]
  a medium-chain 3-oxoacyl-CoA + CoA => a medium-chain fatty acyl-CoA + acetyl-CoA [RHEA:78903]
  3-oxoeicosanoyl-CoA + CoA => octadecanoyl-CoA + acetyl-CoA [RHEA:78599]
  3-oxooctadecanoyl-CoA + CoA => hexadecanoyl-CoA + acetyl-CoA [RHEA:35279]
  3-oxohexadecanoyl-CoA + CoA => tetradecanoyl-CoA + acetyl-CoA [RHEA:18161]
  3-oxotetradecanoyl-CoA + CoA => dodecanoyl-CoA + acetyl-CoA [RHEA:31091]
  3-oxododecanoyl-CoA + CoA => decanoyl-CoA + acetyl-CoA [RHEA:31183]
  3-oxodecanoyl-CoA + CoA => octanoyl-CoA + acetyl-CoA [RHEA:31087]
  3-oxooctanoyl-CoA + CoA => hexanoyl-CoA + acetyl-CoA [RHEA:31203]
  3-oxohexanoyl-CoA + CoA => butanoyl-CoA + acetyl-CoA [RHEA:31111]
  3-oxo-(11Z)-eicosenoyl-CoA + CoA => (9Z)-octadecenoyl-CoA + acetyl-CoA [RHEA:83099]
  3-oxo-(9Z-octadecenoyl)-CoA + CoA => (7Z)-hexadecenoyl-CoA + acetyl-CoA [RHEA:47400]
  3-oxo-(7Z-hexadecenoyl)-CoA + CoA => (5Z)-tetradecenoyl-CoA + acetyl-CoA [RHEA:47444]
  3-oxo-(5Z-tetradecenoyl)-CoA + CoA => (3Z)-dodecenoyl-CoA + acetyl-CoA [RHEA:47460]
  3-oxo-(11Z)-octadecenoyl-CoA + CoA => (9Z)-hexadecenoyl-CoA + acetyl-CoA [RHEA:83251]
  3-oxo-(9Z-hexadecenoyl)-CoA + CoA => (7Z)-tetradecenoyl-CoA + acetyl-CoA [RHEA:82935]
  3-oxo-(7Z)-tetradecenoyl-CoA + CoA => (5Z)-dodecenoyl-CoA + acetyl-CoA [RHEA:82943]
  3-oxo-(5Z)-dodecenoyl-CoA + CoA => (3Z)-decenoyl-CoA + acetyl-CoA [RHEA:83007]
  3-oxo-(6Z)-hexadecenoyl-CoA + CoA => (4Z)-tetradecenoyl-CoA + acetyl-CoA [RHEA:83135]
  3-oxo-(6Z)-octadecenoyl-CoA + CoA => (4Z)-hexadecenoyl-CoA + acetyl-CoA [RHEA:83219]
  3-oxo-(9Z)-eicosenoyl-CoA + CoA => (7Z)-octadecenoyl-CoA + acetyl-CoA [RHEA:83367]
  3-oxo-(7Z)-octadecenoyl-CoA + CoA => (5Z)-hexadecenoyl-CoA + acetyl-CoA [RHEA:83383]
  3-oxo-(5Z)-hexadecenoyl-CoA + CoA => (3Z)-tetradecenoyl-CoA + acetyl-CoA [RHEA:83399]
  3-oxo-(9Z,12Z)-octadecadienoyl-CoA + CoA => (7Z,10Z)-hexadecadienoyl-CoA + acetyl-CoA [RHEA:84447]
  3-oxo-(7Z,10Z)-hexadecadienoyl-CoA + CoA => (5Z,8Z)-tetradecadienoyl-CoA + acetyl-CoA [RHEA:84451]
  3-oxo-(8Z)-tetradecenoyl-CoA + CoA => (6Z)-dodecenoyl-CoA + acetyl-CoA [RHEA:84455]
  3-oxo-(6Z)-dodecenoyl-CoA + CoA => (4Z)-decenoyl-CoA(4-) + acetyl-CoA [RHEA:84459]
  3-oxo-(9Z,12Z,15Z)-octadecatrienoyl-CoA + CoA => (7Z,10Z,13Z)-hexadecatrienoyl-CoA + acetyl-CoA [RHEA:84695]
  3-oxo-(7Z,10Z,13Z)-hexadecatrienoyl-CoA + CoA => (5Z,8Z,11Z)-tetradecatrienoyl-CoA + acetyl-CoA [RHEA:84699]
  3-oxo-(8Z,11Z)-tetradecadienoyl-CoA + CoA => (6Z,9Z)-dodecadienoyl-CoA + acetyl-CoA [RHEA:84703]
  3-oxo-(6Z,9Z)-dodecadienoyl-CoA + CoA => (4Z,7Z)-decadienoyl-CoA + acetyl-CoA [RHEA:84707]
  3-oxo-(7Z)-decenoyl-CoA + CoA => (5Z)-octenoyl-CoA + acetyl-CoA [RHEA:84711]
  3-oxo-(6Z,9Z,12Z)-octadecatrienoyl-CoA + CoA => (4Z,7Z,10Z)-hexadecatrienoyl-CoA + acetyl-CoA [RHEA:84715]
  3-oxo-(6Z,9Z,12Z,15Z)-octadecatetraenoyl-CoA + CoA => (4Z,7Z,10Z,13Z)-hexadecatetraenoyl-CoA + acetyl-CoA [RHEA:84839]
  Location: Mitochondrion. Mitochondrion inner membrane. Mitochondrion outer membrane. Endoplasmic reticulum
  Evidence for the pathway: by similarity
Member: 3-hydroxyacyl-CoA dehydrogenase type-2, gene HSD17B10, UniProt O02691, EC 1.1.1.35, 1.1.1.62, 1.1.1.239, 1.1.1.178, 1.1.1.53, 1.1.1.159
  a (3S)-3-hydroxyacyl-CoA + NAD(+) <=> a 3-oxoacyl-CoA + NADH + H(+) [RHEA:22432]
  (2S,3S)-3-hydroxy-2-methylbutanoyl-CoA + NAD(+) => 2-methyl-3-oxobutanoyl-CoA + NADH + H(+) [RHEA:13281]
  testosterone + NAD(+) => androst-4-ene-3,17-dione + NADH + H(+) [RHEA:14929]
  17beta-hydroxy-5alpha-androstan-3-one + NADH + H(+) => 5alpha-androstane-3alpha,17beta-diol + NAD(+) [RHEA:42004]
  17beta-estradiol + NAD(+) => estrone + NADH + H(+) [RHEA:24612]
  cholate + NAD(+) => 3alpha,12alpha-dihydroxy-7-oxo-5beta-cholanate + NADH + H(+) [RHEA:19409]
  (3S)-3-hydroxybutanoyl-CoA + NAD(+) <=> acetoacetyl-CoA + NADH + H(+) [RHEA:30799]
  (3S)-hydroxyoctanoyl-CoA + NAD(+) <=> 3-oxooctanoyl-CoA + NADH + H(+) [RHEA:31195]
  (3S)-hydroxyhexadecanoyl-CoA + NAD(+) <=> 3-oxohexadecanoyl-CoA + NADH + H(+) [RHEA:31159]
  17beta-hydroxy-5alpha-androstan-3-one + NAD(+) => 5alpha-androstan-3,17-dione + NADH + H(+) [RHEA:41992]
  5alpha-pregnan-20beta-ol-3-one + NAD(+) => 5alpha-pregnane-3,20-dione + NADH + H(+) [RHEA:42008]
  3alpha-hydroxy-5alpha-pregnan-20-one + NAD(+) => 5alpha-pregnane-3,20-dione + NADH + H(+) [RHEA:41980]
  cortisone + NAD(+) => 17alpha-hydroxypregn-4-en-3,11,20-trione-21-al + NADH + H(+) [RHEA:42016]
  11-dehydrocorticosterone + NAD(+) => pregn-4-ene-3,11,20,21-tetraone + NADH + H(+) [RHEA:42020]
  cortisol + NAD(+) => 11beta,17alpha-dihydroxypregn-4-ene-3,20,21-trione + NADH + H(+) [RHEA:42012]
  chenodeoxycholate + NAD(+) => 7-oxolithocholate + NADH + H(+) [RHEA:42036]
  ursodeoxycholate + NAD(+) => 7-oxolithocholate + NADH + H(+) [RHEA:42028]
  3beta,7beta-dihydroxy-5beta-cholan-24-oate + NAD(+) => 3beta-hydroxy-7-oxo-5beta-cholan-24-oate + NADH + H(+) [RHEA:42024]
  Location: Mitochondrion. Mitochondrion matrix, mitochondrion nucleoid
  Function: Mitochondrial dehydrogenase involved in pathways of fatty acid, branched-chain amino acid and steroid metabolism. Acts as (S)-3-hydroxyacyl-CoA dehydrogenase in mitochondrial fatty acid beta-oxidation, a major degradation pathway of fatty acids. Catalyzes the third step in the beta-oxidation cycle, namely the reversible conversion of (S)-3-hydroxyacyl-CoA to 3-ketoacyl-CoA. Preferentially accepts straight medium- and short-chain acyl-CoA substrates with highest efficiency for (3S)-hydroxybutanoyl-CoA. Acts as 3-hydroxy-2-methylbutyryl-CoA dehydrogenase in branched-chain amino acid catabolic pathway. Catalyzes the oxidation of 3-hydroxy-2-methylbutanoyl-CoA into 2-methyl-3-oxobutanoyl-CoA, a step in isoleucine degradation pathway. Has hydroxysteroid dehydrogenase activity toward steroid hormones and bile acids. Catalyzes the oxidation of 3alpha-, 17beta-, 20beta- and 21-hydroxysteroids and 7alpha- and 7beta-hydroxy bile acids. Oxidizes allopregnanolone/brexanolone at the 3alpha-hydroxyl group, which is known to be critical for the activation of gamma-aminobutyric acid receptors (GABAARs) chloride channel. Has phospholipase C-like activity toward cardiolipin and its oxidized species. Likely oxidizes the 2'-hydroxyl in the head group of cardiolipin to form a ketone intermediate that undergoes nucleophilic attack by water and fragments into diacylglycerol, dihydroxyacetone and orthophosphate. Has higher affinity for cardiolipin with oxidized fatty acids and may degrade these species during the oxidative stress response to protect cells from apoptosis. By interacting with intracellular amyloid-beta, it may contribute to the neuronal dysfunction associated with Alzheimer disease (AD). Essential for structural and functional integrity of mitochondria.
  Function: In addition to mitochondrial dehydrogenase activity, moonlights as a component of mitochondrial ribonuclease P, a complex that cleaves tRNA molecules in their 5'-ends. Together with TRMT10C/MRPP1, forms a subcomplex of the mitochondrial ribonuclease P, named MRPP1-MRPP2 subcomplex, which displays functions that are independent of the ribonuclease P activity. The MRPP1-MRPP2 subcomplex catalyzes the formation of N(1)-methylguanine and N(1)-methyladenine at position 9 (m1G9 and m1A9, respectively) in tRNAs; HSD17B10/MRPP2 acting as a non-catalytic subunit. The MRPP1-MRPP2 subcomplex also acts as a tRNA maturation platform: following 5'-end cleavage by the mitochondrial ribonuclease P complex, the MRPP1-MRPP2 subcomplex enhances the efficiency of 3'-processing catalyzed by ELAC2, retains the tRNA product after ELAC2 processing and presents the nascent tRNA to the mitochondrial CCA tRNA nucleotidyltransferase TRNT1 enzyme. Associates with mitochondrial DNA complexes at the nucleoids to initiate RNA processing and ribosome assembly.
  Evidence for the pathway: by similarity
